# Probable Xaa-Pro aminopeptidase P (gene AMPP, UniProt C1H978, HMDBP14078); also called AMPP, Aminopeptidase P, Aminoacylproline aminopeptidase, Prolidase

Organism: Paracoccidioides lutzii
EC: 3.4.11.9
Specific function: Catalyzes the removal of a penultimate prolyl residue from the N-termini of peptides.
Domains: Peptidase_M24 (PF00557), Creatinase_N (PF01321), Peptidase_M24_C (PF16188)

## Associated metabolites
Prolyl; Tripeptide

## Gene Ontology
Molecular function: metal ion binding; metalloaminopeptidase activity

## References
PMID 22046142